MNXR158149: Hexosaminidase A, Lysosomal

Reaction: Ganglioside GM2 (homo sapiens) (MNXM1103862) + H2O (WATER) = N-acetyl-D-galactosamine (MNXM1105933) + Ganglioside GM3 (homo sapiens) (MNXM8636)
Not balanced or not checked.
Compounds:
- Ganglioside GM2 (homo sapiens) (MNXM1103862; biggM:gm2_hs), C50H85N3O26*, charge -1, SMILES [*]C(=O)N[C@@H](CO[C@@H]1O[C@H](CO)[C@@H](O[C@@H]2O[C@H](CO)[C@H](O[C@@H]3O[C@H](CO)[C@H](O)[C@H](O)[C@H]3NC(C)=O)[C@H](O[C@]3(C(=O)[O-])C[C@H](O)[C@@H](NC(C)=O)[C@H]([C@H](O)[C@H](O)CO)O3)[C@H]2O)[C@H](O)[C@H]1O)[C@H](O)/C=C/CCCCCCCCCCCCC
- H2O (WATER; mnx:WATER), H2O, charge 0, SMILES [H]O[H]
- N-acetyl-D-galactosamine (MNXM1105933; chebi:28037), C8H15NO6, charge 0, SMILES CC(=O)N[C@H]1C(O)O[C@H](CO)[C@H](O)[C@@H]1O
- Ganglioside GM3 (homo sapiens) (MNXM8636; biggM:gm3_hs), C42H72N2O21*, charge -1, SMILES [*]C(=O)N[C@@H](CO[C@@H]1O[C@H](CO)[C@@H](O[C@@H]2O[C@H](CO)[C@H](O)[C@H](O[C@]3(C(=O)[O-])C[C@H](O)[C@@H](NC(C)=O)C([C@H](O)[C@H](O)CO)O3)[C@H]2O)[C@H](O)[C@H]1O)[C@H](O)/C=C/CCCCCCCCCCCCC

The same reaction in each source database:
- BiGG HEXA1l (Hexosaminidase A, Lysosomal): N-Acetyl-D-galactosamine + Ganglioside GM3 (homo sapiens) = H2O H2O + Ganglioside GM2 (homo sapiens)
- BiGG HEXA3e (Hexosaminidase A, Plasma Membrane): N-Acetyl-D-galactosamine + Ganglioside GM3 (homo sapiens) = H2O H2O + Ganglioside GM2 (homo sapiens)
- BiGG HMR_0828 (Beta-N-Acetylhexosaminidase): N-Acetyl-D-galactosamine + Ganglioside GM3 (homo sapiens) = H2O H2O + Ganglioside GM2 (homo sapiens)
